Pathway figure: The Keap1/Nrf2 pathway and its epigenetic modification by SFN
Paper: Anticancer Activity of Sulforaphane: The Epigenetic Mechanisms and the Nrf2 Signaling Pathway. Xuling Su, et al. Oxid Med Cell Longev. 2018;2018:5438179. PMC6011061, F1
Possible Homo sapiens genes, matched automatically to the figure's text: KEAP1, CUL3, MAF, NQO1, SFN, HDAC4
Possible Mus musculus genes, matched automatically to the figure's text: Keap1, Cul3, Maf, 106821731, Nqo1, Sfn, Dnmt3a, Hdac1, Hdac4, Hdac3, Hdac2

Caption: The Keap1/Nrf2 pathway and its epigenetic modification by SFN. Under basal conditions, Keap1 binds to Nrf2 in the cytoplasm, which promotes its proteasomal degradation via ubiquitination. Under oxidative stress, Nrf2 dissociates from Keap1 and then translocates into the nucleus and binds with the small protein Maf at ARE sequences in the promoter regions of target genes. This drives the expression of several cytoprotective genes, such as HO-1, NQO1, and SOD. In TRAMP C1 prostate cancer cells, SFN can inhibit the expression and activity of enzymes involved in epigenetic regulation, including DNMT1 and 3a, as well as HDAC1, 4, 5, and 7. Significant inhibition of DNMT1, DNMT3a/b, and HDAC1, 2, 3, and 4 has also been observed in TPA-induced mouse skin JB6 P+ cells treated by SFN, which reduces the CpG methylation and elevates histone acetylation of the Nrf2 promoter. Ultimately, epigenetic regulation by SFN promotes the transcription of Nrf2 and its subsequent nuclear translocation and activation.
